BIM:BCL-XL complex
Organism: Mus musculus
Complex Portal accession: CPX-2025
Also called: BIM:BCL-XL; BIM:BCLXL; BCL-XL:BIM; BCLXL:BIM
Assembly: Heterodimer

BH3 domain-containing BIM interacts with and inhibits anti-apoptotic BCL-XL.

Gene Ontology: positive regulation of apoptotic process (GO:0043065); BIM-BCL-xl complex (GO:0097140)

Components:
- Bcl2l11 (Bcl-2-like protein 11, UniProt O54918), 1 copy
- Bcl2l1 (Bcl-2-like protein 1, UniProt Q64373-1), 1 copy

PDB structures: 1pq1
Evidence: physical interaction evidence used in manual assertion (ECO:0000353)
References: PMID 14634621, PMID 25618543